A compound

Properties
  Formula: C26H38O8
  Exact mass: 478.2567
  Mol weight: 478.57

Reactions
  GDP-6-deoxy-alpha-D-altrose + Sordaricin <=> this compound + GDP (R12012, EC 2.4.1.353)

This compound is 4'-O-Demethylsordarin.
KEGG compound C21847

Cross-references
  CAS: 178970-49-5
